CTP biosynthesis via de novo pathway in Buchnera aphidicola subsp. Schizaphis graminum (strain Sg)

Class: Pyrimidine metabolism

Sub-pathway: UDP from UMP (UMPK route)
Step 1 of 1: Uridylate kinase, gene pyrH (BUsg_227), UniProt P59002, EC 2.7.4.22
  UMP + ATP = UDP + ADP [RHEA:24400]
  Regulation: Inhibited by UTP.
  Location: Cytoplasm
  Function: Catalyzes the reversible phosphorylation of UMP to UDP.
  Evidence for the pathway: by sequence model

Sub-pathway: CTP from UDP
Step 2 of 2: CTP synthase, gene pyrG (BUsg_399), UniProt P59039, EC 6.3.4.2
  UTP + L-glutamine + ATP + H2O = CTP + L-glutamate + ADP + phosphate + 2 H(+) [RHEA:26426]
  L-glutamine + H2O = L-glutamate + NH4(+) [RHEA:15889]
  UTP + NH4(+) + ATP = CTP + ADP + phosphate + 2 H(+) [RHEA:16597]
  Regulation: Allosterically activated by GTP, when glutamine is the substrate; GTP has no effect on the reaction when ammonia is the substrate. The allosteric effector GTP functions by stabilizing the protein conformation that binds the tetrahedral intermediate(s) formed during glutamine hydrolysis. Inhibited by the product CTP, via allosteric rather than competitive inhibition.
  Function: Catalyzes the ATP-dependent amination of UTP to CTP with either L-glutamine or ammonia as the source of nitrogen. Regulates intracellular CTP levels through interactions with the four ribonucleotide triphosphates.
  Evidence for the pathway: by sequence model
